TRPM2
Class: voltage-gated ion channel
Family: Transient Receptor Potential channels (TRP)
Genes: human TRPM2; mouse Trpm2; rat Trpm2

Ligands:
1. Endogenous: ADP ribose (activator, agonist; pEC50 3.9-4.4; human; PMID 11385575)
2. Endogenous: Ca2+ (activator, non-selective; human; perhaps via calmodulin)
3. Endogenous: H2O2 (activator, agonist; human; PMID 15302683, 12562896, 11960981, 14512294, 11804595)
4. Endogenous: NAADP (activator, agonist; pEC50 3.1; human; PMID 16585058)
5. Endogenous: NAD (activator, agonist; human; PMID 16601673, 11509734, 11804595, 12564954)
6. Endogenous: PIP2 (activator, activation; human; PMID 22847436)
7. Endogenous: arachidonic acid (activator, potentiation; human; PMID 11804595)
8. Endogenous: cADPR (activator, agonist; pEC50 5.0; human; PMID 16601673, 15808509, 16585058)
9. Endogenous: H+ (channel blocker, non-selective; human)
10. Endogenous: Zn2+ (channel blocker, non-selective; pIC50 6.0; human)
11. Approved drug: clotrimazole (channel blocker, antagonist, non-selective; human; PMID 15549272)
12. Approved drug: econazole (channel blocker, antagonist, non-selective; human; PMID 15549272)
13. Approved drug: flufenamic acid (channel blocker, antagonist, non-selective; human; PMID 18204483, 15275834)
14. Approved drug: miconazole (channel blocker, antagonist, non-selective; human; PMID 18204483)
15. GEA 3162 (activator, non-selective; human)
16. OAADPR (activator, activation; pKd 4.0; human; PMID 16565078)
17. 2-APB (channel blocker, antagonist, non-selective; pIC50 6.1; human; PMID 18204483)
18. ACAA (channel blocker, antagonist, non-selective; pIC50 5.8; human; PMID 16604090)
19. tatM2NX (channel blocker, antagonist; pIC50 6.4; human; PMID 31772034)

Rank order of potency: Agents producing reactive oxygen (e.g. H2O2) and nitrogen (e.g. GEA 3162) species|Heat ~ 35°C (Human)